PPZ1 (SGD:S000004478)
Organism: Saccharomyces cerevisiae S288C
Type: Gene Ontology causal activity model

Annotated activities:
- PPZ1 acts in intracellular sodium ion homeostasis [mutant phenotype: PMID 7768897]
- PPZ1 acts in intracellular protein localization [mutant phenotype: PMID 21237705]
- PPZ1 has protein serine/threonine phosphatase activity [direct assay: PMID 7615085]
Other statements:
- PPZ1 (located in cytoplasm) [high throughput direct assay: PMID 11914276]
- PPZ1 (located in nucleus) [direct assay: PMID 8824289]